Regulon: PuuR regulon
Organism: Thermotoga petrophila RKU-1
Source: RegPrecise 3
Regulator type: Transcription factor
Size: 3 genes in 1 operons
Method: comparative genomics reconstruction; positions are relative to the first gene's start codon
Biological process: Spermidine biosynthesis
Effector: Putrescine
Regulator family: XRE
Regulator locus tag: Tpet_0275
Regulog: PuuR - Thermotogales

Regulated operons:
- puuR-speD-speE. Sites: ATGTCTGTGATACTGAACAA at -22 (score 4.8); TTGTCAACTATAGTGGACAA at 0 (score 6.8). Genes: puuR (Tpet_0275): Predicted transcriptional regulator of spermidine biosynthesis, Xre family; speD (Tpet_0276): S-adenosylmethionine decarboxylase proenzyme (EC 4.1.1.50), prokaryotic class 1B; speE (Tpet_0277): Spermidine synthase (EC 2.5.1.16).
